Reaction: ATP (MNXM3) + L-glutamate (MNXM741173) + 4-Aminobutyryl-[acp] (MNXM97428) = ADP (MNXM40333) + 4-gamma-glutamylamino-butanoyl-BtrI (MNXM727092) + phosphate (MNXM9)
Not balanced or not checked.
Compounds:
- ATP (MNXM3; chebi:30616), C10H12N5O13P3, charge -4, SMILES NC1=NC=NC2=C1N=CN2[C@@H]1O[C@H](COP(=O)([O-])OP(=O)([O-])OP(=O)([O-])[O-])[C@@H](O)[C@H]1O
- L-glutamate (MNXM741173; chebi:29985), C5H8NO4, charge -1, SMILES [NH3+][C@@H](CCC(=O)[O-])C(=O)[O-]
- 4-Aminobutyryl-[acp] (MNXM97428; chebi:81452), C4H8NOS*, charge 0, SMILES [*]SC(=O)CCCN
- ADP (MNXM40333; chebi:456216), C10H12N5O10P2, charge -3, SMILES NC1=NC=NC2=C1N=CN2[C@@H]1O[C@H](COP(=O)([O-])OP(=O)([O-])[O-])[C@@H](O)[C@H]1O
- 4-gamma-glutamylamino-butanoyl-BtrI (MNXM727092; seedM:cpd22121), C9H15N2O4S*, charge 0, SMILES [*]SC(=O)CCCNC(=O)CC[C@H]([NH3+])C(=O)[O-]
- phosphate (MNXM9; chebi:43474), HO4P, charge -2, SMILES [H]OP(=O)([O-])[O-]

The same reaction in each source database:
- ModelSEED: ATP + L-Glutamate + GABA-ACP = ADP + Phosphate + 4-gamma-glutamylamino-butanoyl-BtrI

Names: 4-amino butanoyl-[BtrI acyl-carrier protein]--L-glutamate ligase; RXN-13215.c; [butirosin acyl-carrier protein]--L-glutamate ligase
EC numbers: 6.2.1.-; 6.2.1.39 ([butirosin acyl-carrier protein]--L-glutamate ligase)
Source identifiers: ModelSEED rxn23475
MetaNetX MNXR176624
